Target: LAMA4
Organism: Homo sapiens
Identifier: Q16363
Protein name: Laminin subunit alpha-4

Regulation collected from pathway and interaction resources:
DAG1 (Dystroglycan 1) acts on LAMA4 [Baccin2019, SPIKE, connectomeDB2020; PMID 27614294, 16709410]
FOXM1 (Forkhead box protein M1) activates LAMA4 [SPIKE, Wang; PMID 15817462]
Signalling regulators without a cited paper, each activates LAMA4: CASP3, CASP7, EGF, EGFR, PRKCA [Wang]
Signalling regulators without a cited paper, each acts on LAMA4: TRIM24 [PhosphoPoint]
AR (Androgen receptor) regulates transcription of LAMA4 [HTRIdb; PMID 20610535]
FOXM1 (Forkhead box protein M1) induces transcription of LAMA4 [ExTRI, NTNU.Curated, TFe, DoRothEA confidence A; PMID 15817462]
Binding partners, no direction known: APC [SPIKE; PMID 20936779]; ATF7IP [HPRD, SPIKE; PMID 15231748]; BRD7 [HPRD, SPIKE; PMID 16169070]; COPS6 [HPRD, SPIKE; PMID 16169070]; EEF1A1 [HPRD, SPIKE; PMID 16169070]; GAPDH [HPRD, SPIKE; PMID 16169070, 16713569]; LAMB1 [ACSN, Wang; PMID 10809728]; LAMC1 [ACSN, Wang; PMID 10809728]; LRIF1 [HPRD, SPIKE; PMID 16169070]; MED31 [HPRD, SPIKE; PMID 16169070]; PTN [HPRD, SPIKE; PMID 16169070, 16713569]; TP53 [HPRD, Lit-BM-17, SPIKE; PMID 16169070, 25241761, 16713569]; UBR1 [HPRD, SPIKE; PMID 16169070]; UNC119 [HPRD, SPIKE; PMID 16169070]; ZHX1 [HPRD, SPIKE; PMID 16169070, 16713569]

Intercellular roles and location: adhesion, cell surface, ecm, extracellular, intracellular, ligand, matrix adhesion, secreted